Autophagy Inhibition in BRAF-Driven Cancers
Autophagy Inhibition in BRAF-Driven Cancers. Mona Foth, et al. Cancers (Basel). 2021 Jul;13(14):3498. PMC8306561, F2

The autophagy machinery and targetable autophagic pathway proteins. Autophagy is a metabolic process of cellular self-digestion in which cellular components, such as abnormal protein aggregates and damaged organelles, serve as recycling substrates in order to generate energy or metabolic precursors, often in response to external stress. The process starts with phagophore initiation, which is regulated by ULK1 and VPS34 complexes, which can be blocked by selective inhibitors, as indicated, as well as ATG activity, resulting in the initiation and elongation of the phagophore membrane. Processing of LC3 by ATG4b as well as several ATGs leads to maturation and finally completion of the autophagosome. The autophagosome then fuses with the lysosome, a step that can be pharmacologically blocked with chloroquine or other compounds, as indicated. In the resulting autophagolysosome, the pH drops to <5, leading to degradation of its collected components.

Candidate Homo sapiens genes, from OCR of the figure and alias matching: ATG13, ATG101, ATG5, ATG14, ATG7, ATG3, ATG10
Candidate Mus musculus genes, from OCR of the figure and alias matching: Atg13, Atg101, Atg5, Atg14, Atg7, Atg3, Atg10
